p-Chlorophenol (cpd01437) in ModelSEED biochemistry

formula C6H5ClO, charge 0, mass 128.0; SMILES Oc1ccc(Cl)cc1; InChIKey WXNZTHHGJRFXKQ-UHFFFAOYSA-N

Synonyms: 4-Chlorophenol; 4-chlorophenol; Parachlorophenol

KEGG C02124; MetaCyc CPD-10870

Formed in:
- O2 + 2 4-CPA => 2 Glyoxalate + 2 p-Chlorophenol (rxn03786, EC 1.14.11.-)
- 2,4-Dichlorophenol + Donor-H2 <=> H+ + Cl- + p-Chlorophenol + Acceptor (rxn20867, EC 1.97.1.-)
- O2 + 2-Oxoglutarate + 4-CPA => CO2 + Succinate + Glyoxalate + p-Chlorophenol (rxn39502)
Consumed in:
- NADPH + O2 + H+ + p-Chlorophenol => H2O + NADP + 4-Chlorocatechol (rxn03741, EC 1.14.13.-, 1.14.13.20)